L-alanyl-(2S,3E)-amino-4-methoxy-but-3-enoyl-L-alanine (cpd33876) in ModelSEED biochemistry

formula C11H19N3O5, charge 0, mass 273.288; SMILES CO/C=C/[C@H](NC(=O)[C@H](C)[NH3+])C(=O)N[C@@H](C)C(=O)[O-]; InChIKey GCYMRSXFQNUOET-AAOVDQSGSA-N

MetaCyc CPD-20106

Formed in:
- H2O + L-alanyl-AMB-L-alanyl-AmbE <=> H+ + ACP + L-alanyl-(2S,3E)-amino-4-methoxy-but-3-enoyl-L-alanine (rxn41509)
Consumed in:
- 2 H2O + L-alanyl-(2S,3E)-amino-4-methoxy-but-3-enoyl-L-alanine <=> 2 L-Alanine + (2S,3E)-2-amino-4-methoxy-but-3-enoate (rxn43525)